KSR1
Organism: Homo sapiens

Complexes listed under this subunit:
1. KSR1 homo-oligomer complex: KSR1 [CORUM; PMID 18332145]
2. Ksr1-Brap (IMP) complex: KSR2, BRAP, KSR1 [Compleat; PMID 14724641]
3. HT_DM_Cluster397: SLC27A2, SLC27A4, SLC27A1, KSR2, KSR1, SLC27A6 [Compleat; PMID 22036573]